Chitin catabolic process (Dmel)
GO-CAM causal activity model. Organism: Drosophila melanogaster.
Gene products: Cht2, Hexo1

Activities:
1. chitinase activity, enabled by Cht2 [mutant phenotype: PMID 32770153]
   input: chitin
   occurs in: extracellular region [PMID 27832982]
   part of: chitin catabolic process [PMID 32770153]
   provides input for step 2 (Hexo1 beta-N-acetylglucosaminidase activity)
2. beta-N-acetylglucosaminidase activity, enabled by Hexo1 [direct assay: PMID 16339150]
   occurs in: plasma membrane [PMID 16733265]
   output: N-acetyl-D-glucosamine [FB:FBrf0190894, PMID 16339150]
   part of: chitin catabolic process [GO_REF:0000024]